MNXR153801: 14-methyl-3-oxo-hexa-decanoyl-ACP NADP oxidoreductase

Reaction: 14-methyl-3-hydroxy-hexa-decanoyl-ACP + NADP(+) = 14-methyl-3-oxo-hexa-decanoyl-ACP + NADPH
Not balanced or not checked.
Compounds:
- 14-methyl-3-hydroxy-hexa-decanoyl-ACP (MNXM1091616; biggM:14m3hdACP)
- NADP(+) (MNXM5; chebi:58349), C21H25N7O17P3, charge -3, SMILES NC(=O)C1=CC=C[N+]([C@@H]2O[C@H](COP(=O)([O-])OP(=O)([O-])OC[C@H]3O[C@@H](N4C=NC5=C4N=CN=C5N)[C@H](OP(=O)([O-])[O-])[C@@H]3O)[C@@H](O)[C@H]2O)=C1
- 14-methyl-3-oxo-hexa-decanoyl-ACP (MNXM1091618; biggM:14m3ohdACP)
- NADPH (MNXM738702; chebi:57783), C21H26N7O17P3, charge -4, SMILES NC(=O)C1=CN([C@@H]2O[C@H](COP(=O)([O-])OP(=O)([O-])OC[C@H]3O[C@@H](N4C=NC5=C4N=CN=C5N)[C@H](OP(=O)([O-])[O-])[C@@H]3O)[C@@H](O)[C@H]2O)C=CC1

The same reaction in each source database:
- BiGG 14M3OHO (14-methyl-3-oxo-hexa-decanoyl-ACP NADP oxidoreductase): Nicotinamide adenine dinucleotide phosphate + 14-methyl-3-hydroxy-hexa-decanoyl-ACP = H+ + Nicotinamide adenine dinucleotide phosphate - reduced + 14-methyl-3-oxo-hexa-decanoyl-ACP
